# CadR-PbrR regulon

Organism: Chromobacterium violaceum ATCC 12472
Source: RegPrecise 3
Regulator type: Transcription factor
Regulation mode: activator
Size: 1 genes in 1 operons
Method: comparative genomics reconstruction; positions are relative to the first gene's start codon

Regulated operons:
- cadA. Site: ACCCTGTAGTGACTACAGGGT at -154 (score 6.7). Genes: cadA (CV1154): Lead, cadmium, zinc and mercury transporting ATPase (EC 3.6.3.3).

Biological process: Lead resistance; Cadmium resistance
Effector: Lead ion, (Pb2+); Cadmium, ion (Cd2+)
Regulator family: MerR
Regulator locus tag: CV1153
Regulog: CadR-PbrR - Various betaproteobacteria
